Caption: TJs serve as a key barrier, crucial for maintaining epithelial homeostasis, resisting pathogens, and preventing viral dissemination. Following respiratory infection, NDV rapidly spreads within chickens, leading to acute lung injury. In cell biology, NDV infection disrupts TJ integrity and enhances infected cell migration, thereby promoting viral spread and infection. This effect is mediated by two primary mechanisms: first, downregulating TJ proteins (OCLN and ZO-1) through degradation pathways like caspase-mediated proteolysis and viral proteins (NP, F, HN), further disrupting TJs; second, inducing conformational changes in intermediate filaments (vimentin) and microfilaments (F-actin), leading to the formation of a cage-like structure that facilitates viral replication and TJ redistribution. Vimentin rearrangement plays a crucial role in NDV-induced TJ injury, promoting viral spread and inflammation, a process that is dependent on the activation of the MLC/p-MLC pathway. Created in BioRender. Lu, D. (2026) https://BioRender.com/o07c788
Paper: Newcastle disease virus promotes spreading infection through vimentin-dependent tight junction injury mediated by MLC/p-MLC activation. Xiaolong Lu, et al. PLoS Pathog. 2025 Aug;21(8). PMC12410888, F7
Pathway figure: Schematic diagram illustrating how NDV disrupts TJ injury by vimentin rearrangement, thereby promoting its spreading infection and inflammatory response
